L-lysine biosynthesis via DAP pathway in Nitrobacter winogradskyi (strain ATCC 25391 / DSM 10237 / CIP 104748 / NCIMB 11846 / Nb-255)

Class: Amino-acid biosynthesis

Sub-pathway: (S)-tetrahydrodipicolinate from L-aspartate
Step 4 of 4: 4-hydroxy-tetrahydrodipicolinate reductase, gene dapB (Nwi_0201), UniProt Q3SW72, EC 1.17.1.8
  (S)-2,3,4,5-tetrahydrodipicolinate + NAD(+) + H2O = (2S,4S)-4-hydroxy-2,3,4,5-tetrahydrodipicolinate + NADH + H(+) [RHEA:35323]
  (S)-2,3,4,5-tetrahydrodipicolinate + NADP(+) + H2O = (2S,4S)-4-hydroxy-2,3,4,5-tetrahydrodipicolinate + NADPH + H(+) [RHEA:35331]
  Location: Cytoplasm
  Evidence for the pathway: by sequence model

Sub-pathway: LL-2,6-diaminopimelate from (S)-tetrahydrodipicolinate (succinylase route)
Step 1 of 3: 2,3,4,5-tetrahydropyridine-2,6-dicarboxylate N-succinyltransferase, gene dapD (Nwi_3069), UniProt Q3SN24, EC 2.3.1.117
  (S)-2,3,4,5-tetrahydrodipicolinate + succinyl-CoA + H2O = (S)-2-succinylamino-6-oxoheptanedioate + CoA [RHEA:17325]
  Location: Cytoplasm
  Evidence for the pathway: by sequence model
Step 3 of 3: Succinyl-diaminopimelate desuccinylase, gene dapE (Nwi_3068), UniProt Q3SN25, EC 3.5.1.18
  N-succinyl-(2S,6S)-2,6-diaminopimelate + H2O = (2S,6S)-2,6-diaminopimelate + succinate [RHEA:22608]
  Cofactors: Zn(2+), Co(2+)
  Evidence for the pathway: by sequence model
